Defective binding of VWF variant to GPIb:IX:V

Organism: Homo sapiens
Source: Reactome R-HSA-9846298

This Reactome event describes von Willebrand disease (VWD)-associated missense mutations in the A1 domain of VWF, namely VWF S1358N, S1387I, S1394F and Q1402P, that compromise the clot formation due to reduced binding to GPIb (Larsen DM et al., 2013).
References, PMID: 23496210

Parent pathway: Defects of platelet adhesion to exposed collagen

Steps:

1. VWF variant does not bind GPIb:IX:V
Failed reaction: it does not take place, and no products form. Normal inputs: VWF variant multimer:collagen type I fibril [extracellular region] + GP1BA:GP1BB:GP9:GP5 [plasma membrane]
Upon vascular injury, subendothelial extracellular matrix components including collagen become exposed to the flowing blood (Bergmeier W & Hynes RO 2012). Circulating von Willebrand factor (VWF) binds to exposed vascular collagen (Colace TV & Diamond SL 2013). Upon binding to collagen, VWF becomes anchored to the damaged surface. Shear forces then induce conformational changes to mechanosensitive VWF causing the bound VWF to stretch and unfold (Li F et al., 2004; Schneider SW et al., 2007; Fu H et al., 2017). VWF unfolding leads to exposure of the A1 domain to allow binding to glycoprotein Ib α (GPIbα, encoded by GP1BA), a subunit of the platelet surface GPIb:IX:V complex (Dumas JJ et al. 2004; Ju L et al., 2013). This Reactome event describes von Willebrand disease (VWD)-associated missense mutations in the A1 domain of VWF, namely VWF S1358N, S1387I, S1394F and Q1402P, that compromise the clot formation. These VWF variants showed normal levels of expression, secretion, and multimerization but reduced binding to platelets (Larsen DM et al. 2013).
Where:
  VWF variant multimer:collagen type I fibril = complex of VWF A1 domain variant multimer, Collagen type I fibril
  VWF A1 domain variant multimer = any of VWF S1358N multimer, VWF S1387I multimer, VWF S1394F multimer, VWF Q1402P multimer
  VWF S1358N multimer = complex of 50 vWF S1358N
  VWF S1387I multimer = complex of 50 vWF S1387I
  VWF S1394F multimer = complex of 50 vWF S1394F
  VWF Q1402P multimer = complex of 50 vWF Q1402P
  GP1BA:GP1BB:GP9:GP5 = complex of GP1BA:GP1BB:GP9, GP5
  GP1BA:GP1BB:GP9 = complex of GP9, 2 GP1BB, GP1BA
References, PMID: 15039442, 28831047, 15298433, 23104847, 23496210, 17470810, 21937733, 24062306

Participating genes (5): GP1BA, GP1BB, GP5, GP9, VWF